# GABA (made or released through SLC32A1+GAD1)
Organism: Homo sapiens

Receptors in cell-cell communication lists:
1. GABBR1 (Gamma-aminobutyric acid type B receptor subunit 1): listed by CellPhoneDB v5; Signaling by GABA; ligand-receptor
2. GABBR2 (Gamma-aminobutyric acid type B receptor subunit 2): listed by CellPhoneDB v5; Signaling by GABA; ligand-receptor
3. GABRA1+GABRB2: listed by CellPhoneDB v5; Signaling by GABA; ligand-receptor
4. GABRA1+GABRB2+GABRD: listed by CellPhoneDB v5; Signaling by GABA; ligand-receptor
5. GABRA1+GABRB2+GABRG2: listed by CellPhoneDB v5; Signaling by GABA; ligand-receptor
6. GABRA1+GABRB3: listed by CellPhoneDB v5; Signaling by GABA; ligand-receptor
7. GABRA1+GABRB3+GABRG2: listed by CellPhoneDB v5; Signaling by GABA; ligand-receptor
8. GABRA2+GABRB3+GABRG2: listed by CellPhoneDB v5; Signaling by GABA; ligand-receptor
9. GABRA3+GABRB3+GABRE: listed by CellPhoneDB v5; Signaling by GABA; ligand-receptor
10. GABRA3+GABRB3+GABRG2: listed by CellPhoneDB v5; Signaling by GABA; ligand-receptor
11. GABRA3+GABRB3+GABRQ: listed by CellPhoneDB v5; Signaling by GABA; ligand-receptor
12. GABRA4+GABRB2+GABRD: listed by CellPhoneDB v5; Signaling by GABA; ligand-receptor
13. GABRA4+GABRB3+GABRD: listed by CellPhoneDB v5; Signaling by GABA; ligand-receptor
14. GABRA4+GABRB3+GABRG2: listed by CellPhoneDB v5; Signaling by GABA; ligand-receptor
15. GABRA5+GABRB3+GABRG2: listed by CellPhoneDB v5; Signaling by GABA; ligand-receptor
16. GABRA6+GABRB3+GABRD: listed by CellPhoneDB v5; Signaling by GABA; ligand-receptor
17. GABRA6+GABRB3+GABRG2: listed by CellPhoneDB v5; Signaling by GABA; ligand-receptor